# LTD4 (made or released through Ggt1+Ggt5)
Organism: Mus musculus

Receptors in cell-cell communication lists:
1. Cysltr1 (Cysteinyl leukotriene receptor 1): listed by CellChatDB v2; CysLTs signalling; non-protein signaling; PMID 33753496
2. Cysltr2 (Cysteinyl leukotriene receptor 2): listed by CellChatDB v2; CysLTs signalling; non-protein signaling; PMID 33753496